cholesterol monooxygenase (side-chain-cleaving)
Rhea reaction RHEA:35739

Enzyme classification: EC 1.14.15.6, cholesterol monooxygenase (side-chain-cleaving)
Equation: 6 reduced [adrenodoxin] + cholesterol + 3 O2 + 6 H(+) = 4-methylpentanal + pregnenolone + 6 oxidized [adrenodoxin] + 4 H2O
Left side:
- 6 x reduced [adrenodoxin]: GENERIC:9998; reactive part [2Fe-2S](1+) (CHEBI:33738)
- 6 x H(+) [hydron]: CHEBI:15378; formula H, charge 1; SMILES [H+]
- cholesterol: CHEBI:16113; formula C27H46O, charge 0; SMILES CC(C)CCC[C@@H](C)[C@H]1CC[C@H]2[C@@H]3CC=C4C[C@@H](O)CC[C@]4(C)[C@H]3CC[C@]12C
- 3 x O2 [dioxygen]: CHEBI:15379; formula O2, charge 0; SMILES O=O
Right side:
- 4-methylpentanal: CHEBI:17998; formula C6H12O, charge 0; SMILES CC(C)CCC=O
- pregnenolone: CHEBI:16581; formula C21H32O2, charge 0; SMILES CC(=O)[C@H]1CC[C@H]2[C@@H]3CC=C4C[C@@H](O)CC[C@]4(C)[C@H]3CC[C@]12C
- 6 x oxidized [adrenodoxin]: GENERIC:9999; reactive part [2Fe-2S](2+) (CHEBI:33737)
- 4 x H2O [water]: CHEBI:15377; formula H2O, charge 0; SMILES O
Reaction SMILES (left to right): S1[Fe]S[Fe+]1.S1[Fe]S[Fe+]1.S1[Fe]S[Fe+]1.S1[Fe]S[Fe+]1.S1[Fe]S[Fe+]1.S1[Fe]S[Fe+]1.[H][C@@]12C/C=C3/C[C@@H](O)CC[C@]3(C)[C@@]1([H])CC[C@@]1(C)[C@@]2([H])CC[C@]1([H])[C@H](C)CCCC(C)C.O=O.O=O.O=O.[H+].[H+].[H+].[H+].[H+].[H+]>>CC(C)CCC=O.[H][C@@]12C/C=C3/C[C@@H](O)CC[C@]3(C)[C@@]1([H])CC[C@]1(C)[C@@H](C(C)=O)CC[C@@]21[H].S1[Fe+]S[Fe+]1.S1[Fe+]S[Fe+]1.S1[Fe+]S[Fe+]1.S1[Fe+]S[Fe+]1.S1[Fe+]S[Fe+]1.S1[Fe+]S[Fe+]1.[H]O[H].[H]O[H].[H]O[H].[H]O[H]
Status: approved, chemically balanced.
Gene Ontology function: GO:0008386 cholesterol monooxygenase (side-chain-cleaving) activity
Cross-references: MetaCyc 1.14.15.6-RXN; KEGG R02724
Comment: Multi-step reaction: RHEA:34335 + RHEA:34339 + RHEA:34343

Enzymes curated in Swiss-Prot (13 proteins, 13 organisms):
- Bos taurus (Bovine): CYP11A1, Cholesterol side-chain cleavage enzyme, mitochondrial (P00189; physiological direction left-to-right; experimental; PMID:11412116)
- Homo sapiens (Human): CYP11A1, Cholesterol side-chain cleavage enzyme, mitochondrial (P05108; physiological direction left-to-right; experimental; PMID:21636783)
- Sus scrofa (Pig): CYP11A1, Cholesterol side-chain cleavage enzyme, mitochondrial (P10612; physiological direction left-to-right; experimental; PMID:1773895, PMID:2039527)
- Capra hircus (Goat): CYP11A1, Cholesterol side-chain cleavage enzyme, mitochondrial (P79153; physiological direction left-to-right; by similarity)
- Equus caballus (Horse): CYP11A1, Cholesterol side-chain cleavage enzyme, mitochondrial (O46515; physiological direction left-to-right; by similarity)
- Hypanus americanus (Southern stingray) (Dasyatis americana): CYP11A1, Cholesterol side-chain cleavage enzyme, mitochondrial (Q92045; by similarity)
- Macaca fascicularis (Crab-eating macaque) (Cynomolgus monkey): CYP11A1, Cholesterol side-chain cleavage enzyme, mitochondrial (Q2XV99; physiological direction left-to-right; by similarity)
- Mesocricetus auratus (Golden hamster): CYP11A1, Cholesterol side-chain cleavage enzyme, mitochondrial (Q9EPT4; physiological direction left-to-right; by similarity)
- Mus musculus (Mouse): Cyp11a1, Cholesterol side-chain cleavage enzyme, mitochondrial (Q9QZ82; physiological direction left-to-right; by similarity)
- Oncorhynchus mykiss (Rainbow trout) (Salmo gairdneri): cyp11a1, Cholesterol side-chain cleavage enzyme, mitochondrial (Q07217; by similarity)
- Oryctolagus cuniculus (Rabbit): CYP11A1, Cholesterol side-chain cleavage enzyme, mitochondrial (Q28827; physiological direction left-to-right; by similarity)
- Ovis aries (Sheep): CYP11A1, Cholesterol side-chain cleavage enzyme, mitochondrial (P79202; physiological direction left-to-right; by similarity)
- Rattus norvegicus (Rat): Cyp11a1, Cholesterol side-chain cleavage enzyme, mitochondrial (P14137; physiological direction left-to-right; by similarity)

Literature: PMID:21159775, PMID:21636783, PMID:1238395, PMID:3011431, PMID:7217084
